A biochemical reaction

[Equation]
2-Dehydro-L-erythronate <=> 3-Dehydro-L-erythronate

[Compounds]
* 3-Dehydro-L-erythronate (C21612, C4H6O5)
* 2-Dehydro-L-erythronate (C21618, C4H6O5)

[Substrate-product pairs]
* 3-Dehydro-L-erythronate / 2-Dehydro-L-erythronate (RC03487)

Name of this reaction: 2-dehydro-L-erythronate isomerase
KEGG reaction R11721

[Enzymes]
* 2-dehydrotetronate isomerase (EC 5.3.1.35)

[Orthologs]
* 2-dehydrotetronate isomerase (otnI, K22131): E. coli ygbM
